Rnf7 (MGI:MGI:1337096)
Organism: Mus musculus
Type: Gene Ontology causal activity model

Annotated activities:
- Rnf7 has cullin family protein binding [sequence orthology: GO_REF:0000008]
- Rnf7 acts causally upstream of or within intrinsic apoptotic signaling pathway in response to oxidative stress [direct assay: PMID 10082581]
- Rnf7 acts causally upstream of or within obsolete positive regulation of cysteine-type endopeptidase activity [direct assay: PMID 10082581]
- Rnf7 acts causally upstream of or within cerebral cortex radially oriented cell migration [mutant phenotype: PMID 24210661]
- Rnf7 acts causally upstream of or within apoptotic mitochondrial changes [direct assay: PMID 10082581]
- Rnf7 acts causally upstream of or within negative regulation of apoptotic process [direct assay: PMID 10082581]
- Rnf7 acts causally upstream of or within radial glia guided migration of Purkinje cell [mutant phenotype: PMID 24210661]
- Rnf7 has protein binding; input Socs3 [physical interaction: PMID 15601820]
Other statements:
- Rnf7 (located in cytoplasm) [direct assay: PMID 10082581]
- Rnf7 (located in nucleus) [direct assay: PMID 10082581]
- Rnf7 (part of Cul5-RING ubiquitin ligase complex) [sequence orthology: GO_REF:0000008]